# Rupatadine (USAN/INN)
KEGG drug D07407

## Properties
* Formula: C26H26ClN3
* Exact mass: 415.1815
* Mol weight: 415.96

## Efficacy
* Antiallergic, H1 receptor antagonist

## Targets
* HRH1
* PTAFR

## Pathways of the targets
* Neuroactive ligand-receptor interaction (hsa04080)
* Inflammatory mediator regulation of TRP channels (hsa04750)

## Metabolism
* Enzyme: CYP3A4

## Class
* Anti-allergic agent
* DG01557  Histamine receptor antagonist
* DG01482  Histamine receptor H1 antagonist
* Metabolizing enzyme substrate
* DG01633  CYP3A/CYP3A4 substrate
* DG02913  CYP3A4 substrate

## Classification
* Anatomical Therapeutic Chemical (ATC) classification > R RESPIRATORY SYSTEM > R06 ANTIHISTAMINES FOR SYSTEMIC USE > R06A ANTIHISTAMINES FOR SYSTEMIC USE > R06AX Other antihistamines for systemic use > R06AX28 Rupatadine
* Drug groups > Anti-allergic agent > DG01557  Histamine receptor antagonist > DG01482  Histamine receptor H1 antagonist > DG01118  Rupatadine
* Drug groups > Metabolizing enzyme substrate > DG01633  CYP3A/CYP3A4 substrate > DG02913  CYP3A4 substrate > DG01118  Rupatadine
* Target-based classification of drugs > G Protein-coupled receptors > Rhodopsin family > Histamine > HRH1
* Target-based classification of drugs > G Protein-coupled receptors > Rhodopsin family > Platelet activating factor > PTAFR
* Drug metabolizing enzymes and transporters [br08309.html] > Drug metabolizing enzymes

## Comment
* Treatment of allergic rhinitis and chronic idiopathic urticaria
* ATC code: R06AX28
* Chemical structure group: DG01118
* Product (DG01118): D08497<JP>

## Cross-references
* CAS: 158876-82-5
* PubChem: 51091743
* LigandBox: D07407
